Caption: Roles of RAD51 in DSB repair pathway selection and consequences for genomic instability. The choice of the DSB repair pathway occurs in two steps (, ): 1, competition between canonical non-homologous end-joining (cNHEJ), which is conservative (), and resection leading to a 3′ ssDNA; 2, competition between conservative HR and non-conservative single-strand annealing (SSA) or alternative end-joining (A-EJ) on the 3′ ssDNA. Resection can reveal complementary single-stranded DNA; their annealing results in SSA (long sequences) or A-EJ (microhomology-mediated) with loss of the intervening sequence. Thus, SSA and A-EJ are non-conservative, leading to genomic instability. (A) Loading of wild-type RAD51 (red circles) on ssDNA triggers conservative HR through its enzymatic search for homology and strand exchange activity and thus maintains genome stability. In addition, the presence of RAD51 on ssDNA prevents the annealing of the complementary ssDNA, protecting genome stability against non-conservative repair. (B) The absence of RAD51 on ssDNA does not allow HR and makes DNA accessible to alternative and non-conservative SSA and A-EJ, fostering genomic instability. (C) The loading of mutant mRAD51 (hatched red circles) proteins with maintained DNA binding capacities, yet unable to perform strand exchange, will result in defective HR without stimulation of alternative non-conservative repair. Non-conservative repair generates genomic instability that can fuel tumourigenesis. (D) Overexpression of RAD51 might initiate more strand exchange and HR events, resulting in resistance of DNA damage-based chemotherapy. In addition, this putative stimulation of strand exchange might result in the accumulation of unresolved HR intermediates that generate genetic instability. RAD51 overexpression might result in disequilibrium of other HR functions and cell homeostasis, leading to tumourigenesis.
Paper: Homologous recombination, cancer and the ‘RAD51 paradox’. Gabriel Matos-Rodrigues, et al. NAR Cancer. 2021 Jun;3(2):zcab016. PMC8209977, F2
Pathway figure: Homologous recombination, cancer and the ‘RAD51 paradox’
